Pathway figure: Autophagy in neutrophils
Paper: Autophagy-mediated regulation of neutrophil inflammatory responses and its relevance to central nervous system diseases. Yuliu Li, et al. Front Aging Neurosci. 2025 Dec 17;17(NA). PMC12838290, F1
Automatic matches of the figure's words to Homo sapiens gene names (unchecked): MTOR, ULK1, ATG13, ATG7, ATG3

Caption: Regulation of autophagy in neutrophils. Autophagy in neutrophils can be initiated through multiple signaling pathways. In addition to common autophagy inducers such as nutrient starvation, neutrophils, as phagocytic cells, can also have autophagy induced by infection. With the combined action of various autophagy-related proteins, phagophores are generated from organelles such as the endoplasmic reticulum. These phagophores then expansion and close to become mature autophagosomes. After the autophagosomes fuse with lysosomes, the cargo is degraded and nutrients are recycled, completing the entire process of autophagy in neutrophils. mTOR, mammalian target of rapamycin; AMPK, adenosine monophosphate-activated protein kinase; ULK1, unc-51-like autophagy-activating kinase; FIP200, family kinase-interacting protein of 200 kDa; PI3K, phosphoinositide 3-kinase; PI3P, phosphatidylinositol-3-phosphate; LC3, light chain 3; PE, phosphatidylethanolamine
